A biochemical reaction

## Equation
Iridotrial + [Reduced NADPH---hemoprotein reductase] + Oxygen <=> 7-Deoxyloganetate + [Oxidized NADPH---hemoprotein reductase] + H2O

## Compounds
* H2O (C00001, H2O)
* Oxygen (C00007, O2)
* [Reduced NADPH---hemoprotein reductase] (C03024)
* [Oxidized NADPH---hemoprotein reductase] (C03161)
* Iridotrial (C06070, C10H14O3)
* 7-Deoxyloganetate (C20789, C10H14O4)

## Pathways
* Monoterpenoid biosynthesis (map00902)
* Biosynthesis of secondary metabolites (map01110)

Name of this reaction: iridotrial,[reduced NADPH---hemoprotein reductase]:oxygen oxidoreductase
KEGG reaction R12182

## Enzymes
* nepetalactol monooxygenase (EC 1.14.14.161)

## Orthologs
* nepetalactol monooxygenase (CYP76A26, K20618)

## Comment
* the last step of three-step reaction (see R12230, R12231+R12253+R12182)
